MNXR188942: Tyramine Sulfotransferase

Reaction: adenosine 3',5'-bisphosphate (MNXM1103458) + sulfuric acid [4-(2-aminoethyl)phenyl] ester (MNXM13201) + H(+) (MNXM1) = 3'-phosphoadenylyl sulfate (MNXM1104555) + tyramine (MNXM603)
Mass and charge balanced.
Compounds:
- adenosine 3',5'-bisphosphate (MNXM1103458; chebi:58343), C10H11N5O10P2, charge -4, SMILES NC1=NC=NC2=C1N=CN2[C@@H]1O[C@H](COP(=O)([O-])[O-])[C@@H](OP(=O)([O-])[O-])[C@H]1O
- sulfuric acid [4-(2-aminoethyl)phenyl] ester (MNXM13201; chebi:125571), C8H11NO4S, charge 0, SMILES NCCC1=CC=C(OS(=O)(=O)O)C=C1
- H(+) (MNXM1; mnx:PROTON), H, charge 1, SMILES [H+]
- 3'-phosphoadenylyl sulfate (MNXM1104555; chebi:58339), C10H11N5O13P2S, charge -4, SMILES NC1=NC=NC2=C1N=CN2[C@@H]1O[C@H](COP(=O)([O-])OS(=O)(=O)[O-])[C@@H](OP(=O)([O-])[O-])[C@H]1O
- tyramine (MNXM603; chebi:327995), C8H12NO, charge 1, SMILES [NH3+]CCC1=CC=C(O)C=C1
EC numbers: 2.8.2.1 (aryl sulfotransferase); 2.8.2.3 (amine sulfotransferase)

The same reaction in each source database:
- BiGG TYMSULT (Tyramine Sulfotransferase): H+ + Adenosine 3',5'-bisphosphate + Tyramine O-sulfate = 3'-Phosphoadenylyl sulfate + Tyramine
- SABIO-RK 8127: 3'-Phosphoadenylyl sulfate + Tyramine = Adenosine 3',5'-bisphosphate + Tyramine sulfate
- VMH TYMSULT: Phosphoadenosine phosphosulfate + Tyramine => h + adenosine 3,5-bismonophosphate(4-) + Tyramine O-sulfate
